MNXR133457: pantoate--beta-alanine ligase (AMP-forming)

Reaction: diphosphate + Pantoylmethylamine + AMP = methylamine + ATP + (R)-pantoate
Not balanced or not checked.
EC numbers: 6.3.2.1 (pantoate--beta-alanine ligase (AMP-forming))

The same reaction in each source database:
- SABIO-RK 7767: ATP + Methylamine + (R)-Pantoate = Diphosphate + AMP + Pantoylmethylamine
